Caption: Biosynthetic pathway of anthocyanins. DHK, dihydrokaempferol; DHQ, dihydroquercetin; DHM, dihydromyricetin; LPE, leucopelargonidin; LCY, leucocyanidin; LDE: leucodelphinidin; PEL, pelargonidin; CYA, cyanidin; DEL, delphinidin; P3G, pelargonidin-3-O-glucoside; C3G, cyanidin-3-O-glucoside; D3G, delphinidin-3-O-glucoside; KAE, kaempferol; QUE, quercetin; MYR, myricetin; AFZ, afzelechin; CAT, catechin; GAL, gallocatechin; DFR, dihydroflavonol-4-reductase; ANS, anthocyanidin synthase; 3GT, UDP-glucose flavonoid 3-O-glucosyltransferase; FLS, flavonol synthase; LAR, leucoanthocyanidin reductase.
Paper: Efficient production of anthocyanins in Saccharomyces cerevisiae by introducing anthocyanin transporter and knocking out endogenous degrading enzymes. Sha Xu, et al. Front Bioeng Biotechnol. 2022;10:899182. PMC9437251, F1
Pathway figure: Efficient production of anthocyanins in Saccharomyces cerevisiae by introducing anthocyanin transporter and knocking out endogenous degrading enzymes
